MIBiG BGC0002139: burnettiene A, preburnettiene B, preburnettiene A

Organism: Aspergillus burnettii FRR 5400 (NCBI taxon 209559)
Biosynthetic class: PKS, Iterative type I
Locus: SPNV01000211.1, positions 43487-66398. Evidence linking the locus to the compound: Heterologous expression
Annotation: completeness complete, quality questionable.

Compounds
burnettiene A: C32H42O7, 537.2860 Da; SMILES O=C([C@H](C)[C@H](O)/C=C/C=C/C=C/C=C/C=C/[C@@]1(C)[C@@](CC[C@@H](C)C2)([H])[C@]2([H])C=C(C(OC)=O)[C@H]1/C(C)=C/C(O)=O)O; bioactivity: cytotoxic; structure evidence: NMR
preburnettiene B: C31H40O7, 523.2714 Da; SMILES O=C([C@H](C)[C@H](O)/C=C/C=C/C=C/C=C/C=C/[C@@]1(C)[C@@](CC[C@@H](C)C2)([H])[C@]2([H])C=C(C(O)=O)[C@H]1/C(C)=C/C(O)=O)O; structure evidence: NMR
preburnettiene A: C31H44O3, 463.3239 Da; SMILES O=C([C@H](C)[C@H](O)/C=C/C=C/C=C/C=C/C=C/[C@@]1(C)[C@@](CC[C@@H](C)C2)([H])[C@]2([H])C=C(C)[C@H]1/C(C)=C/C)O; bioactivity: antibacterial; structure evidence: NMR

Genes, in cluster order
BueA (ETB97_004590, KAF5858310.1; 2585 aa, - strand): HR-PKS. predicted role: biosynthetic; domain order PKS_KS(Iterative-KS) - PKS_AT - PKS_DH - cMT - PKS_KR - PKS_PP
BueB (ETB97_004591, KAF5858311.1; 356 aa, + strand): Enoyl reductase. predicted role: biosynthetic, additional; domain order PKS_ER
BueE (ETB97_004592, KAF5858312.1; 479 aa, + strand): Cytochrome P450. predicted role: biosynthetic, additional; domains p450
BueD (ETB97_004593, KAF5858313.1; 373 aa, + strand): Epimerase
BueC (ETB97_004594, KAF5858314.1; 250 aa, - strand): α/β hydrolase
BueR (ETB97_004595, KAF5858315.1; 448 aa, - strand): Transcription Factor
BueF (ETB97_004596, KAF5858316.1; 264 aa, + strand): Methyltransferase
BueG (ETB97_004597, KAF5858317.1; 563 aa, - strand): MFS transporter. predicted role: transport

Assembly line
Module 1 on BueA (PKS modular): ketosynthase - acyltransferase - dehydratase - ketoreductase - methyltransferase. iterative
Module 2 on BueB (PKS trans at starter): enoylreductase. non-elongating

References: PMID 34714309